Compound: 4,4'-Diaminostilbene dihydrochloride
KEGG compound C15452

Properties
Formula: C14H14N2. 2HCl
Exact mass: 282.0691
Mol weight: 283.1962

Cross-references
PubChem: 17396449
ChEBI: 79950
NIKKAJI: J237.657A
